EC 2.3.1.191: UDP-3-O-(3-hydroxymyristoyl)glucosamine N-acyltransferase (BRENDA) (part 2 of 2)
Reaction: (3R)-3-hydroxytetradecanoyl-[acyl-carrier protein] + UDP-3-O-[(3R)-3-hydroxytetradecanoyl]-alpha-D-glucosamine = UDP-2-N,3-O-bis[(3R)-3-hydroxytetradecanoyl]-alpha-D-glucosamine + a holo-[acyl-carrier protein]

Localisation:
- mitochondrion (LpxD proteins in Arabidopsis thaliana are targeted to the mitochondria, subcellular localization analysis, overview); Arabidopsis thaliana [Li 2011]

Source tissue:
- cell culture (growth temperatures of 18°C to 37°C); Francisella tularensis subsp. novicida [Li 2012]

Variants:
- construction of lpx insertional knockout mutations or RNAi knock-down mutants; Arabidopsis thaliana [Li 2011]
- construction of lpxD1-null and lpxD2-null mutant strains, that show altered antibiotic susceptibility patterns, membrane permeability, but no innate immune responses; Francisella tularensis subsp. novicida [Li 2012]
- D232A (mutation causes a 10fold reduction in kcat and a striking increase in the KM for both substrates); Escherichia coli [Bartling 2008]
- F41A (mutation increases the KM for UDP-3-O-((3R)-3-hydroxymyristoyl)-a-D-glucosamine 30fold and kcat 5fold); Escherichia coli [Bartling 2008]
- K194A (mutation has little effect on activity); Escherichia coli [Bartling 2008]
- K46A (mutation causes 3fold increase in KM((3R)-3-hydroxymyristoyl-[acyl-carrier protein]) and has no effect on kcat); Escherichia coli [Bartling 2008]
- M290A (wild-type EcLpxD prefers (R,S)-3-hydroxymyristoyl-ACP over (R,S)-3-hydroxypalmitoyl-ACP by a factor of 3, whereas the M290A mutant has the opposite selectivity. Both wild-type and M290A EcLpxD rescue the conditional lethality of Escherichia coli RL25, a temperature-sensitive strain harboring point mutations in lpxD. Complementation with wild-type EcLpxD restores normal lipid A containing only N-linked hydroxymyristate to RL25 at 42°C, as judged by mass spectrometry, whereas the M290A mutant generates multiple lipid A species containing one or two longer hydroxy fatty acids in place of the usual (3R)-3-hydroxymyristate at positions 2 and 20); Escherichia coli [Bartling 2009]
- M292A (wild-type EcLpxD prefers (R,S)-3-hydroxymyristoyl-ACP over (R,S)-3-hydroxypalmitoyl-ACP by a factor of 3, mutant enzyme M292A prefers (R,S)-3-hydroxymyristoyl-ACP over (R,S)-3-hydroxypalmitoyl-ACP by a factor of 2.5); Escherichia coli [Bartling 2009]
- N233A (mutation causes a 10fold reduction in kcat and a striking increase in the KM for both substrates); Escherichia coli [Bartling 2008]
- N240A (causes less than a 2fold reduction in specific activity, when assayed at substrate concentrations at 2fold above KM with the purified proteins); Escherichia coli [Bartling 2008]
- N44A (causes less than a 2fold reduction in specific activity, when assayed at substrate concentrations at 2fold above KM with the purified proteins); Escherichia coli [Bartling 2008]
- Q236A (mutation has little effect on activity); Escherichia coli [Bartling 2008]
- Q32A (causes less than a 2fold reduction in specific activity, when assayed at substrate concentrations at 2fold above KM with the purified proteins); Escherichia coli [Bartling 2008]
- R293A (KM((3R)-3-hydroxymyristoyl-[acyl-carrier protein]) increases 23fold compared to wild-type with little effect on kcat); Escherichia coli [Bartling 2008]

Subunits:
- the LpxD domain architecture is consisting of an N-terminal domain, amino acids 2-95, a left-handed beta-helix central domain containing many short parallel beta-sheet segments wrappingthrough consecutive triangular sections, amino acids 101-305, and a C-terminal helix, amino acids 312-340; Pseudomonas aeruginosa [Badger 2011]
- homotrimer (3 * 35880, electrospray-ionization/time-of-flight mass spectrometry); Escherichia coli [Bartling 2008]
- homotrimer (3 * 35881, calculated from sequence); Escherichia coli [Bartling 2008]
- homotrimer (each subunit of which is constructed from a novel combination of an N-terminal uridine binding domain, a core lipid-binding domain, and a C-terminal helical extension. Highly conserved residues dominate nucleotide binding. Phe43 and Tyr49 form pi-stacking interactions with uracil, and Asn46 and His284 form hydrogen bonds with the phosphate groups); Chlamydia trachomatis [Buetow 2007]

Molecular weight:
- 108000 Da (gel filtration); Escherichia coli [Bartling 2008]
- 35880 Da (3 * 35880, electrospray-ionization/time-of-flight mass spectrometry); Escherichia coli [Bartling 2008]
- 35881 Da (3 * 35881, calculated from sequence); Escherichia coli [Bartling 2008]

pH optimum:
- 7.5 (assay at); Escherichia coli [Bartling 2008]
- 8 (assay at); Escherichia coli [Jenkins 2012]

Temperature optimum:
- 25 °C (assay at); Escherichia coli [Jenkins 2012]
- 30 °C (assay at); Escherichia coli [Bartling 2008]

Crystal structure:
- apo forms of LpxD in space groups P21 and P4322, to 2.7 and 2.8 A resolution, respectively. The asymmetric unit contains two protein trimers; Acinetobacter baumannii [Badger 2013]
- enzyme in complex with 4-(2-chlorophenyl)-3-hydroxy-7,7-dimethyl-2-phenyl-7,8-dihydro-2H-pyrazolo[3,4-b]quinolin-5(6H)-one. Enzyme in complex with 3-hydroxy-7,7-dimethyl-2-phenyl-4-(thiophen-2-yl)-7,8-dihydro-2H-pyrazolo[3,4-b]-quinolin-5(6H)-one; Escherichia coli [Ma 2019]
- hanging drop vapor diffusion. Crystallographic analyses of recombinant Chlamydia trachomatis LpxD in complex with UDP-GlcNAc, which represents a fragment of substrate, and fatty acid extracted from the bacterial expression system, apo-structure at 2.7 A resolution, and two structures with bound UDP-N-acetylglucosamine (UDP-GlcNAc) at 2.2 A and 3.1 A resolution; Chlamydia trachomatis [Buetow 2007]
- hanging drop/vapor diffusion method. The crystal structure of N-terminally His6-tagged EcLpxD is determined by molecular replacement at 2.6 A resolution, using Chlamydia trachomatis (PDB code: 2IUA) as the model. Comparison of LpxD from Escherichia coli and Chlamydia trachomatis. Attempts to crystallize EcLpxD with UDP-GlcNAc, UDP-3-O-(R-3-hydroxymyristoyl)-R-D-GlcNAc or its product UDP-2,3-diacylglucosamine are unsuccessful; Escherichia coli [Bartling 2009]
- in complex with three forms of acyl carrier protein. Interactions at the interface optimally position acyl carrier protein for acyl delivery and directly involve the pantetheinyl group; Escherichia coli [Masoudi 2014]
- purified recombinant His6-tagged LpxD, hanging drop vapour diffusion, 0.002 ml of 15 mg/ml LpxD in 10 mM Tris pH 8, 500 mM NaCl and 1 mM DTT, with 50 mM uridine diphosphate-N-acetylglucosamine, is mixed with 0.002 ml of 100 mM Tris pH 8.5, 1.5 M lithium sulfate, 20°C, 3-5 days, X-ray diffraction structure determination and analysis at 1.3 A resolution, molecular replacement; Pseudomonas aeruginosa [Badger 2011]

Cloning:
- by complementation of a temperature-sensitive Escherichia coli lpxD mutant, a meningococcal chromosomal fragment is cloned that carries the lpxD homologue; Neisseria meningitidis [Steeghs 1997]
- expression in Escherichia coli BL21(DE3); Escherichia coli [Ma 2019]
- gene AtlpxD, two AtLpxD isozymes, AtLxpD1 and AtLpxD2, are encoded on chromosome 4, DNA and amino acid sequence determination and analysis, expression as GFP-tagged protein in Arabidopsis thaliana; Arabidopsis thaliana [Li 2011]
- gene lpxD, expression as His6-tagged protein in Escherichia coli strain BL21(DE3); Escherichia coli [Jenkins 2012]
- gene lpxD, expression of N-terminally His6-tagged LpxD in Escherichia coli strain BL21 (DE3); Pseudomonas aeruginosa [Badger 2011]
- genes lpxD1 and lpxD2, DNA and amino acid sequence determination and analysis, phyylogenetic analysis, the lpxD1gene lies within an essential four-gene operon, lpxD1/fabZ/lpxA/lpxB, while the second gene lpxD2 as a single gene is predicted to be regulated by its own promoter; Francisella tularensis subsp. novicida [Li 2012]
- lpxA (lpxAPg) and lpxDPg are cloned and expressed in Escherichia coli strains in which the homologous gene is mutated. Lipid A from strains expressing either of the Porphyromonas gingivalis transferases contains 16-carbon hydroxy fatty acids in addition to the normal Escherichia coli 14-carbon hydroxy fatty acids, demonstrating that these acyltransferases display a relaxed acyl chain length specificity; Escherichia coli, Porphyromonas gingivalis [Bainbridge 2008]
- LpxD protein modified with an N-terminal His6 tag followed by a one glycine residue linker and the P2A substitution, is constructed and transformed into Escherichia coli Rosetta (DE3)/pLysS; Escherichia coli [Bartling 2009]
- overexpression in Escherichia coli; Escherichia coli [Bartling 2008]
- when the wild-type firA gene is cloned into a T7-based expression vector, N-acyltransferase specific activity increases almost 360fold relative to wild-type extracts; Escherichia coli [Kelly 1993]

Purification:
- partial; Escherichia coli [Kelly 1993]
- purification of untagged EcLpxD and an active N-terminally His6-tagged LpxD variant to near homogeneityrecombinant enzyme; Escherichia coli [Bartling 2008]
- recombinant His6-tagged LpxD from Escherichia coli strain BL21(DE3) by nickel affinity chromatography and gel filtration; Escherichia coli [Jenkins 2012]
- recombinant N-terminally His6-tagged LpxD from Escherichia coli strain BL21 (DE3) by nickel affinity chromatography and gel filtration; Pseudomonas aeruginosa [Badger 2011]

Application:
- drug development (LpxD is a viable target for antimicrobial development); Escherichia coli [Jenkins 2012]

Names used:
- acyl-ACP:UDP-3-O-(3-hydroxyacyl)-GlcN N-acyltransferase; Legionella pneumophila [Albers 2007]
- acyltransferase LpxD; Escherichia coli, Porphyromonas gingivalis [Bainbridge 2008]
- CtLpxD; Chlamydia trachomatis [Buetow 2007]
- EcLpxD; Escherichia coli [Bartling 2008, Bartling 2009]
- firA; Escherichia coli [Kelly 1993]
- La0512; Leptospira interrogans [Eshghi 2015]
- LpxD; Legionella pneumophila, Escherichia coli, Pseudomonas aeruginosa, Arabidopsis thaliana, Francisella tularensis subsp. novicida, Acinetobacter baumannii [Albers 2007, Bartling 2009, Badger 2011, Jenkins 2012, Li 2011, Li 2012, Badger 2013, Yeom 2013, Ma 2019]
- LpxD1; Francisella tularensis subsp. novicida, Leptospira interrogans [Li 2012, Eshghi 2015]
- Lpxd2; Francisella tularensis subsp. novicida [Li 2012]
- PA3646; Pseudomonas aeruginosa [Yeom 2013]
- UDP-3-O-(R-3-hydroxyacyl)-glucosamine acyltransferase; Escherichia coli [Jenkins 2012]
- UDP-3-O-acyl-glucosamine N-acyltransferase; Chlamydia trachomatis [Buetow 2007]

References:
[Albers 2007] Albers, U.; Tiaden, A.; Spirig, T.; Al Alam, D.; Goyert, S.M.; Gangloff, S.C.; Hilbi, H. Expression of Legionella pneumophila paralogous lipid A biosynthesis genes under different growth conditions (2007), Microbiology, 153, 3817-3829.
[Bartling 2008] Bartling, C.M.; Raetz, C.R. Steady-state kinetics and mechanism of LpxD, the N-acyltransferase of lipid A biosynthesis (2008), Biochemistry, 47, 5290-5302.
[Bartling 2009] Bartling, C.M.; Raetz, C.R. Crystal structure and acyl chain selectivity of Escherichia coli LpxD, the N-acyltransferase of lipid A biosynthesis (2009), Biochemistry, 48, 8672-8683.
[Steeghs 1997] Steeghs, L.; Jennings, M.P.; Poolman, J.T.; van der Ley, P. Isolation and characterization of the Neisseria meningitidis lpxD-fabZ-lpxA gene cluster involved in lipid A biosynthesis (1997), Gene, 190, 263-270.
[Bainbridge 2008] Bainbridge, B.W.; Karimi-Naser, L.; Reife, R.; Blethen, F.; Ernst, R.K.; Darveau, R.P. Acyl chain specificity of the acyltransferases LpxA and LpxD and substrate availability contribute to lipid A fatty acid heterogeneity in Porphyromonas gingivalis (2008), J. Bacteriol., 190, 4549-4558.
[Kelly 1993] Kelly, T.M.; Stachula, S.A. Raetz, C.R.; Anderson, M.S.: The firA gene of Escherichia coli encodes UDP-3-O-(R-3-hydroxymyristoyl)-glucosamine N-acyltransferase. The third step of endotoxin biosynthesis (1993), J. Biol. Chem., 268, 19866-19874.
[Buetow 2007] Buetow, L.; Smith, T.K.; Dawson, A.; Fyffe, S.; Hunter, W.N. Structure and reactivity of LpxD, the N-acyltransferase of lipid A biosynthesis (2007), Proc. Natl. Acad. Sci. USA, 104, 4321-4326.
[Badger 2011] Badger, J.; Chie-Leon, B.; Logan, C.; Sridhar, V.; Sankaran, B.; Zwart, P.H.; Nienaber, V. The structure of LpxD from Pseudomonas aeruginosa at 1.3 A resolution (2011), Acta Crystallogr. Sect. F, 67, 749-752.
[Jenkins 2012] Jenkins, R.J.; Dotson, G.D. A continuous fluorescent enzyme assay for early steps of lipid A biosynthesis (2012), Anal. Biochem., 425, 21-27.
[Li 2011] Li, C.; Guan, Z.; Liu, D.; Raetz, C.R. Pathway for lipid A biosynthesis in Arabidopsis thaliana resembling that of Escherichia coli (2011), Proc. Natl. Acad. Sci. USA, 108, 11387-11392.
[Li 2012] Li, Y.; Powell, D.A.; Shaffer, S.A.; Rasko, D.A.; Pelletier, M.R.; Leszyk, J.D.; Scott, A.J.; Masoudi, A.; Goodlett, D.R.; Wang, X.; Raetz, C.R.; Ernst, R.K. LPS remodeling is an evolved survival strategy for bacteria (2012), Proc. Natl. Acad. Sci. USA, 109, 8716-8721.
[Badger 2013] Badger, J.; Chie-Leon, B.; Logan, C.; Sridhar, V.; Sankaran, B.; Zwart, P.H.; Nienaber, V. Structure determination of LpxD from the lipopolysaccharide-synthesis pathway of Acinetobacter baumannii (2013), Acta Crystallogr. Sect. F, 69, 6-9.
[Yeom 2013] Yeom, D.H.; Kim, S.K.; Lee, M.N.; Lee, J.H. Pleiotropic effects of acyltransferases on various virulence-related phenotypes of Pseudomonas aeruginosa (2013), Genes Cells, 18, 682-693.
[Eshghi 2015] Eshghi, A.; Henderson, J.; Trent, M.S.; Picardeau, M. Leptospira interrogans lpxD homologue is required for thermal acclimatization and virulence (2015), Infect. Immun., 83, 4314-4321.
[Masoudi 2014] Masoudi, A.; Raetz, C.R.; Zhou, P.; Pemble, C.W. Chasing acyl carrier protein through a catalytic cycle of lipid A production (2014), Nature, 505, 422-426.
[Ma 2019] Ma, X.; Prathapam, R.; Wartchow, C.; Chie-Leon, B.; Ho, C.M.; De Vicente, J.; Han, W.; Li, M.; Lu, Y.; Ramurthy, S.; Shia, S.; Steffek, M.; Uehara, T. Structural and biological basis of small molecule inhibition of Escherichia coli LpxD acyltransferase essential for lipopolysaccharide biosynthesis (2019), ACS Infect. Dis., 6, 1480-1489 .